# INTS3
Organism: Homo sapiens

Complexes listed under this subunit:
1. INTS3 x2 [PDB; PDB:6wlg]
2. INTS3 x2, SAGE1 [PDB; PDB:8hpp]
3. INTS3, NABP2 [PDB, hu.MAP3; PDB:4owx]
4. hSSB2: INTS3, NABP1, INIP [Compleat, ComplexPortal; PMID 19605351, 24630995, 14755292, 19683501]
5. hSSB1: INTS3, NABP2, INIP [Compleat, ComplexPortal, PDB, hu.MAP2, hu.MAP3; PMID 19605351, 24630995, 14755292, 19683501; PDB:4oww, PDB:4owt]